Subunit: CARD19
Organism: Homo sapiens

Complexes listed under this subunit:
- CARD19 x2 [PDB; PDB:4fh0, PDB:4dwn]